ATM pathway

Organism: Homo sapiens
Source: NCI-Nature Pathway Interaction Database

Outcomes:
- apoptosis: positive regulators: ATM (dimer) {active}
- rRNA transcription: positive regulators: MRN complex/ATM/MDC1 {active}
- chromatin remodeling: positive regulators: KAP1 (TRIM28) {O-phospho-L-serine at 824}
- G1/S transition checkpoint: positive regulators: SMC3 {O-phospho-L-serine at 1067, O-phospho-L-serine at 1083}
- G1/S transition checkpoint: positive regulators: BID {O-phospho-L-serine at 64, O-phospho-L-serine at 78}
- G1/S transition checkpoint: positive regulators: SMC1 (SMC1A) {O-phospho-L-serine at 957, O-phospho-L-serine at 966}
- G1/S transition checkpoint: positive regulators: CDC25A {O-phospho-L-serine at 124}
- G1/S transition checkpoint: positive regulators: Rad9 (RAD9A) {O-phospho-L-serine at 272}
- G1/S transition checkpoint: positive regulators: FANCD2 {O-phospho-L-serine at 222}
- G2/M transition checkpoint: positive regulators: RAD17 {O-phospho-L-serine at 646, O-phospho-L-serine at 656}
- G2/M transition checkpoint: positive regulators: MRN complex/ATM/MDC1/H2AX/RNF8/53BP1/BRCA1/ABRA1/RAP80 {active}
- G2/M transition checkpoint: positive regulators: CDC25C/YWHAB {inactive}
- G2/M transition checkpoint: positive regulators: BLM {O-phospho-L-threonine at 99}
- double-strand break repair via nonhomologous end joining: positive regulators: Artemis (DCLRE1C) {phosphorylated residue}

Steps (the source gives no order; links and order are inferred where one step's product is used by another):

Step 1
Reaction: ATM (dimer) {inactive, form 1} -> ATM (dimer) {inactive, form 2}
Takes place in: nucleus
Enzyme or catalyst: TIP60 (KAT5) {active} [site of double-strand break]
Positive regulators: the process histone H3-K9 methylation
Where:
  ATM (dimer) {inactive, form 1} = complex of 2 ATM
  ATM (dimer) {inactive, form 2} = complex of 2 ATM {N-acetylated L-lysine at 3016}
Evidence (PubMed): 16141325, 17923702, 16603769, 19783983
Next: step 2

Step 2: Complex assembly
Reaction: ATM (dimer) {inactive, form 2} [nucleus] -> 2 ATM {O-phospho-L-serine at 367, O-phospho-L-serine at 1893, O-phospho-L-serine at 1981, N-acetylated L-lysine at 3016} [site of double-strand break]
Positive regulators: the process DNA end binding
Evidence (PubMed): 17486112
Next: step 3, step 6, step 16, step 7, step 9, step 12, step 10, step 11, step 13, step 14

Step 3
Reaction: COP1 -> COP1 {inactive, O-phospho-L-serine at 387}
Takes place in: nucleus
Enzyme or catalyst: ATM {O-phospho-L-serine at 367, O-phospho-L-serine at 1893, O-phospho-L-serine at 1981, N-acetylated L-lysine at 3016} [site of double-strand break]
Evidence (PubMed): 16931761
Next: step 4

Step 4: Transport
Reaction: COP1 {inactive, O-phospho-L-serine at 387} [nucleus] -> COP1 {inactive, O-phospho-L-serine at 387} [cytoplasm]
Evidence (PubMed): 16931761
Next: step 5

Step 5
Inputs: COP1 {inactive, O-phospho-L-serine at 387}
Takes place in: cytoplasm
Evidence (PubMed): 16931761

Step 6
Reaction: RAD17 -> RAD17 {O-phospho-L-serine at 646, O-phospho-L-serine at 656}
Enzyme or catalyst: ATM {O-phospho-L-serine at 367, O-phospho-L-serine at 1893, O-phospho-L-serine at 1981, N-acetylated L-lysine at 3016} [site of double-strand break]
Evidence (PubMed): 11418864
Next: G2/M transition checkpoint

Step 7
Reaction: MDM2 -> MDM2 {inactive, O-phospho-L-serine at 395} [nucleus]
Enzyme or catalyst: ATM {O-phospho-L-serine at 367, O-phospho-L-serine at 1893, O-phospho-L-serine at 1981, N-acetylated L-lysine at 3016} [site of double-strand break]
Evidence (PubMed): 10611322, 11331603
Next: step 8

Step 8
Inputs: MDM2 {inactive, O-phospho-L-serine at 395}
Takes place in: nucleus
Evidence (PubMed): 10611322, 11331603

Step 9
Reaction: BID -> BID {O-phospho-L-serine at 64, O-phospho-L-serine at 78} [nucleus]
Enzyme or catalyst: ATM {O-phospho-L-serine at 367, O-phospho-L-serine at 1893, O-phospho-L-serine at 1981, N-acetylated L-lysine at 3016} [site of double-strand break]
Evidence (PubMed): 16122426, 16122425
Next: G1/S transition checkpoint

Step 10: Complex assembly
Reaction: TOP3A/BLM -> BLM {O-phospho-L-threonine at 99} + TOP3A (BLM)
Enzyme or catalyst: ATM {O-phospho-L-serine at 367, O-phospho-L-serine at 1893, O-phospho-L-serine at 1981, N-acetylated L-lysine at 3016} [site of double-strand break]
Where:
  TOP3A/BLM = complex of BLM, TOP3A
Evidence (PubMed): 12034743, 16199871
Next: G2/M transition checkpoint

Step 11
Reaction: Rad9 (RAD9A) -> Rad9 (RAD9A) {O-phospho-L-serine at 272}
Enzyme or catalyst: ATM {O-phospho-L-serine at 367, O-phospho-L-serine at 1893, O-phospho-L-serine at 1981, N-acetylated L-lysine at 3016} [site of double-strand break]
Evidence (PubMed): 11278446
Next: G1/S transition checkpoint

Step 12
Inputs: ATM {O-phospho-L-serine at 367, O-phospho-L-serine at 1893, O-phospho-L-serine at 1981, N-acetylated L-lysine at 3016}
Takes place in: site of double-strand break
Evidence (PubMed): 11459832

Step 13
Inputs: ATM {O-phospho-L-serine at 367, O-phospho-L-serine at 1893, O-phospho-L-serine at 1981, N-acetylated L-lysine at 3016}
Takes place in: site of double-strand break
Evidence (PubMed): 15448695

Step 14
Reaction: c-Abl (ABL1) -> c-Abl (ABL1) {active}
Enzyme or catalyst: ATM {O-phospho-L-serine at 367, O-phospho-L-serine at 1893, O-phospho-L-serine at 1981, N-acetylated L-lysine at 3016} [site of double-strand break]
Evidence (PubMed): 9168117, 10906134, 9168116

Step 15: Transport
Reaction: MRN complex [nucleus] -> MRN complex [site of double-strand break]
Positive regulators: the process DNA end binding
Where:
  MRN complex = complex of 2 Mre11, 2 Rad50, Nbs1 (NBN)
Evidence (PubMed): 9651580, 11741547, 10346816, 12152085, 16163361, 12556560
Next: step 16

Step 16: Complex assembly
Reaction: ATM {O-phospho-L-serine at 367, O-phospho-L-serine at 1893, O-phospho-L-serine at 1981, N-acetylated L-lysine at 3016} + MRN complex -> MRN complex/ATM {active}
Takes place in: site of double-strand break
Where:
  MRN complex/ATM {active} = complex of 2 Mre11, 2 Rad50, ATM {O-phospho-L-serine at 367, O-phospho-L-serine at 1893, O-phospho-L-serine at 1981, N-acetylated L-lysine at 3016}, Nbs1 (NBN) {O-phospho-L-serine at 278, O-phospho-L-serine at 343}
Evidence (PubMed): 15064416, 10839544, 17923702, 16858402, 15234984, 17486112, 12556884, 15964794, 15758953, 10766245, 10839545, 15790808, 16478990, 10802669, 14532133
Next: step 36, step 37, step 17, step 18, step 38, step 35

Step 17: Complex assembly
Reaction: MRN complex/ATM {active} [site of double-strand break] + MDC1 {phosphorylated residue} [nucleus] -> MRN complex/ATM/MDC1 {active} [site of double-strand break]
Where:
  MRN complex/ATM/MDC1 {active} = complex of MDC1 {phosphorylated residue}, 2 Mre11, 2 Rad50, ATM {O-phospho-L-serine at 367, O-phospho-L-serine at 1893, O-phospho-L-serine at 1981, N-acetylated L-lysine at 3016}, Nbs1 (NBN) {O-phospho-L-serine at 278, O-phospho-L-serine at 343}
Evidence (PubMed): 18411307, 12607005, 18583988, 12607003, 15201865
Next: step 19, rRNA transcription

Step 18
Reaction: H2AX -> H2AX {O-phospho-L-serine at 140} [nucleus]
Enzyme or catalyst: MRN complex/ATM {active} [site of double-strand break]
Evidence (PubMed): 9488723, 17486112, 11571274
Next: step 19

Step 19: Complex assembly
Reaction: H2AX {O-phospho-L-serine at 140} [nucleus] + MRN complex/ATM/MDC1 {active} [site of double-strand break] -> MRN complex/ATM/MDC1/H2AX {active} [site of double-strand break]
Where:
  MRN complex/ATM/MDC1/H2AX {active} = complex of MDC1 {phosphorylated residue}, 2 Mre11, H2AX {O-phospho-L-serine at 140}, 2 Rad50, ATM {O-phospho-L-serine at 367, O-phospho-L-serine at 1893, O-phospho-L-serine at 1981, N-acetylated L-lysine at 3016}, Nbs1 (NBN) {O-phospho-L-serine at 278, O-phospho-L-serine at 343}
Evidence (PubMed): 12607005, 12607003, 16427009, 16427010, 15201865
Next: step 20

Step 20: Complex assembly
Reaction: MRN complex/ATM/MDC1/H2AX {active} [site of double-strand break] + RNF8 -> MRN complex/ATM/MDC1/H2AX/RNF8 {active} [site of double-strand break]
Enzyme or catalyst: UBC13 (UBE2N)
Where:
  MRN complex/ATM/MDC1/H2AX/RNF8 {active} = complex of 2 Mre11, MDC1 {phosphorylated residue}, 2 Rad50, ATM {O-phospho-L-serine at 367, O-phospho-L-serine at 1893, O-phospho-L-serine at 1981, N-acetylated L-lysine at 3016}, H2AX {ubiquitination, O-phospho-L-serine at 140}, Nbs1 (NBN) {O-phospho-L-serine at 278, O-phospho-L-serine at 343}, RNF8
Evidence (PubMed): 18001825, 18006705, 18001824
Next: step 21

Step 21: Complex assembly
Reaction: 53BP1 (TP53BP1) + MRN complex/ATM/MDC1/H2AX/RNF8 {active} [site of double-strand break] -> MRN complex/ATM/MDC1/H2AX/RNF8/53BP1 {active} [site of double-strand break]
Where:
  MRN complex/ATM/MDC1/H2AX/RNF8/53BP1 {active} = complex of MDC1 {phosphorylated residue}, 2 Mre11, 2 Rad50, 53BP1 (TP53BP1), ATM {O-phospho-L-serine at 367, O-phospho-L-serine at 1893, O-phospho-L-serine at 1981, N-acetylated L-lysine at 3016}, H2AX {ubiquitination, O-phospho-L-serine at 140}, Nbs1 (NBN) {O-phospho-L-serine at 278, O-phospho-L-serine at 343}, RNF8
Evidence (PubMed): 12607005, 19001859, 18001825, 11331310, 20010693, 18006705, 18001824
Next: step 22, step 33, step 34, step 30

Step 22
Reaction: BRCA1/CtBP/CtIP + MRN complex/ATM/MDC1/H2AX/RNF8/53BP1 {active} [site of double-strand break] -> MRN complex/ATM/MDC1/H2AX/RNF8/53BP1/BRCA1 {active, form 2} [site of double-strand break] + CtBP/CtIP
Where:
  BRCA1/CtBP/CtIP = complex of CtIP (RBBP8), BRCA1 {inactive}, CtBP (CTBP1)
  MRN complex/ATM/MDC1/H2AX/RNF8/53BP1/BRCA1 {active, form 2} = complex of MDC1 {phosphorylated residue}, 2 Mre11, 2 Rad50, 53BP1 (TP53BP1), ATM {O-phospho-L-serine at 367, O-phospho-L-serine at 1893, O-phospho-L-serine at 1981, N-acetylated L-lysine at 3016}, H2AX {ubiquitination, O-phospho-L-serine at 140}, Nbs1 (NBN) {O-phospho-L-serine at 278, O-phospho-L-serine at 343}, RNF8, BRCA1 {O-phospho-L-serine at 1387}
  CtBP/CtIP = complex of CtIP (RBBP8) {O-phospho-L-serine at 664, O-phospho-L-serine at 745}, CtBP (CTBP1)
Evidence (PubMed): 12607005, 10910365, 18001825, 12183412, 18006705, 18001824
Next: step 28, step 23, step 29

Step 23
Reaction: CHK2 (CHEK2) -> CHK2 (CHEK2) {O-phospho-L-threonine at 68}
Takes place in: nucleus
Enzyme or catalyst: MRN complex/ATM/MDC1/H2AX/RNF8/53BP1/BRCA1 {active, form 2} [site of double-strand break]
Evidence (PubMed): 10973490, 9836640, 10097108, 10435585
Next: step 27, step 24, step 26

Step 24
Reaction: CDC25C -> CDC25C {O-phospho-L-serine at 216}
Enzyme or catalyst: CHK2 (CHEK2) {O-phospho-L-threonine at 68} [nucleus]
Evidence (PubMed): 9836640, 10097108, 10435585
Next: step 25

Step 25: Complex assembly
Reaction: CDC25C {O-phospho-L-serine at 216} + YWHAB -> CDC25C/YWHAB {inactive} [cytoplasm]
Where:
  CDC25C/YWHAB {inactive} = complex of CDC25C {O-phospho-L-serine at 216}, YWHAB
Evidence (PubMed): 9278512
Next: G2/M transition checkpoint

Step 26
Reaction: CDC25A -> CDC25A {O-phospho-L-serine at 124}
Enzyme or catalyst: CHK2 (CHEK2) {O-phospho-L-threonine at 68} [nucleus]
Evidence (PubMed): 9836640, 11298456
Next: G1/S transition checkpoint

Step 27
Inputs: CHK2 (CHEK2) {O-phospho-L-threonine at 68}
Takes place in: nucleus
Evidence (PubMed): 16163388, 15788536

Step 28: Transport with reaction
Reaction: SMC1 (SMC1A) [chromatin] -> SMC1 (SMC1A) {O-phospho-L-serine at 957, O-phospho-L-serine at 966} [site of double-strand break]
Enzyme or catalyst: MRN complex/ATM/MDC1/H2AX/RNF8/53BP1/BRCA1 {active, form 2} [site of double-strand break]
Evidence (PubMed): 15175241, 11877377, 11877376
Next: G1/S transition checkpoint

Step 29
Inputs: SMC3 {O-phospho-L-serine at 1067}
Takes place in: chromatin
Enzyme or catalyst: MRN complex/ATM/MDC1/H2AX/RNF8/53BP1/BRCA1 {active, form 2} [site of double-strand break]
Evidence (PubMed): 18442975

Step 30
Reaction: BRCA1/CtBP/CtIP + MRN complex/ATM/MDC1/H2AX/RNF8/53BP1 {active} [site of double-strand break] -> MRN complex/ATM/MDC1/H2AX/RNF8/53BP1/BRCA1 {active, form 1} [site of double-strand break] + CtBP/CtIP
Where:
  MRN complex/ATM/MDC1/H2AX/RNF8/53BP1/BRCA1 {active, form 1} = complex of MDC1 {phosphorylated residue}, 2 Mre11, 2 Rad50, BRCA1 {O-phospho-L-serine at 1423}, 53BP1 (TP53BP1), ATM {O-phospho-L-serine at 367, O-phospho-L-serine at 1893, O-phospho-L-serine at 1981, N-acetylated L-lysine at 3016}, H2AX {ubiquitination, O-phospho-L-serine at 140}, Nbs1 (NBN) {O-phospho-L-serine at 278, O-phospho-L-serine at 343}, RNF8
Evidence (PubMed): 12611903, 12607005, 10910365, 10550055, 18001825, 18006705, 18001824, 11313470
Next: step 31

Step 31: Complex assembly
Reaction: MRN complex/ATM/MDC1/H2AX/RNF8/53BP1/BRCA1 {active, form 1} [site of double-strand break] + ABRA1 (ABRAXAS1) {phosphorylated residue} -> MRN complex/ATM/MDC1/H2AX/RNF8/53BP1/BRCA1/ABRA1 {active} [site of double-strand break]
Where:
  MRN complex/ATM/MDC1/H2AX/RNF8/53BP1/BRCA1/ABRA1 {active} = complex of MDC1 {phosphorylated residue}, 2 Mre11, 2 Rad50, BRCA1 {O-phospho-L-serine at 1423}, 53BP1 (TP53BP1), ATM {O-phospho-L-serine at 367, O-phospho-L-serine at 1893, O-phospho-L-serine at 1981, N-acetylated L-lysine at 3016}, H2AX {ubiquitination, O-phospho-L-serine at 140}, ABRA1 (ABRAXAS1) {phosphorylated residue}, Nbs1 (NBN) {O-phospho-L-serine at 278, O-phospho-L-serine at 343}, RNF8
Evidence (PubMed): 17525340
Next: step 32

Step 32: Complex assembly
Reaction: MRN complex/ATM/MDC1/H2AX/RNF8/53BP1/BRCA1/ABRA1 {active} [site of double-strand break] + RAP80 (UIMC1) -> MRN complex/ATM/MDC1/H2AX/RNF8/53BP1/BRCA1/ABRA1/RAP80 {active} [site of double-strand break]
Where:
  MRN complex/ATM/MDC1/H2AX/RNF8/53BP1/BRCA1/ABRA1/RAP80 {active} = complex of MDC1 {phosphorylated residue}, 2 Mre11, 2 Rad50, BRCA1 {O-phospho-L-serine at 1423}, 53BP1 (TP53BP1), ATM {O-phospho-L-serine at 367, O-phospho-L-serine at 1893, O-phospho-L-serine at 1981, N-acetylated L-lysine at 3016}, RAP80 (UIMC1), H2AX {ubiquitination, O-phospho-L-serine at 140}, ABRA1 (ABRAXAS1) {phosphorylated residue}, Nbs1 (NBN) {O-phospho-L-serine at 278, O-phospho-L-serine at 343}, RNF8
Evidence (PubMed): 18001825, 17525340, 18006705, 18001824
Next: G2/M transition checkpoint

Step 33: Transport with reaction
Reaction: KAP1 (TRIM28) [nucleus] -> KAP1 (TRIM28) {O-phospho-L-serine at 824} [site of double-strand break]
Enzyme or catalyst: MRN complex/ATM/MDC1/H2AX/RNF8/53BP1 {active} [site of double-strand break]
Evidence (PubMed): 16862143, 20081839
Next: chromatin remodeling

Step 34
Reaction: Artemis (DCLRE1C) -> Artemis (DCLRE1C) {phosphorylated residue}
Enzyme or catalyst: MRN complex/ATM/MDC1/H2AX/RNF8/53BP1 {active} [site of double-strand break]
Evidence (PubMed): 15456891, 15574327, 15723659
Next: double-strand break repair via nonhomologous end joining

Step 35
Reaction: FANCD2 -> FANCD2 {O-phospho-L-serine at 222}
Enzyme or catalyst: MRN complex/ATM {active} [site of double-strand break]
Evidence (PubMed): 12447395, 12086603
Next: G1/S transition checkpoint

Step 36: Complex assembly
Inputs: MRN complex/ATM {active}
Takes place in: site of double-strand break
Evidence (PubMed): 16431910, 16327781, 16474843, 16461339

Step 37: Complex assembly
Inputs: MRN complex/ATM {active}
Takes place in: site of double-strand break

Step 38: Transport with reaction
Reaction: XRCC4 [nucleus] -> XRCC4 {active} [site of double-strand break]
Enzyme or catalyst: MRN complex/ATM {active} [site of double-strand break]
Evidence (PubMed): 17486112

Step 39
Reaction: ATM (dimer) {inactive, form 1} -> ATM (dimer) {active}
Takes place in: nucleus
Positive regulators: the process response to oxidative stress
Where:
  ATM (dimer) {active} = complex of 2 ATM {O-phospho-L-serine at 1981}
Evidence (PubMed): 20966255
Next: apoptosis

Step 40: Complex assembly
Reaction: TRF2 (TERF2) + ATM (dimer) {inactive, form 1} [nucleus] -> ATM (dimer)/TRF2 {inactive} [nucleus]
Where:
  ATM (dimer)/TRF2 {inactive} = complex of TRF2 (TERF2), 2 ATM {inactive}
Evidence (PubMed): 15314656

Members (34): ABL1, ABRAXAS1, ATM, BID, BLM, BRCA1, CDC25A, CDC25C, CHEK2, COP1, CTBP1, DCLRE1C, FANCD2, H2AX, KAT5, MDC1, MDM2, MRE11, NBN, RAD17, RAD50, RAD9A, RBBP8, RNF8, SMC1A, SMC3, TERF2, TOP3A, TP53BP1, TRIM28, UBE2N, UIMC1, XRCC4, YWHAB